Pathway figure: Mechanism and regulatory pathway of MIF promoting BPH epithelial cells growth
Paper: The role of macrophage migration inhibitory factor in promoting benign prostatic hyperplasia epithelial cell growth by modulating COX-2 and P53 signaling. Hualin Song, et al. Biol Open. 2020 Nov 15;9(11):bio053447. PMC7673366, F8
Automatic matches of the figure's words to Homo sapiens gene names (unchecked): MIF, AMH, S100A8, S100A9, PTGS2, TP53, TP63, TP73

Caption: Mechanism and regulatory pathway of MIF promoting BPH epithelial cells growth. MIF promotes the growth of BPH epithelial cells by downregulating P53 via upregulating COX-2. (Created with BioRender.com).
